Ibopamine hydrochloride
KEGG drug D08057
Also called: Scandine (TN)

Properties:
Formula: C17H25NO4. HCl
Exact mass: 343.1550
Mol weight: 343.84

Efficacy:
Mydriatic, Cardiotonic, Dopamine receptor agonist

Targets:
DRD1
DRD2

Pathways of the targets:
Calcium signaling pathway (hsa04020)
Neuroactive ligand-receptor interaction (hsa04080)
Dopaminergic synapse (hsa04728)

Interactions:
Drug interaction

Class:
Cardiovascular agent
DG01703  Cardiotonic
DG01699  Catecholamine cardiotonic
Neuropsychiatric agent
DG01472  Dopamine agonist

Classification:
Anatomical Therapeutic Chemical (ATC) classification > C CARDIOVASCULAR SYSTEM > C01 CARDIAC THERAPY > C01C CARDIAC STIMULANTS EXCL. CARDIAC GLYCOSIDES > C01CA Adrenergic and dopaminergic agents > C01CA16 Ibopamine
Anatomical Therapeutic Chemical (ATC) classification > S SENSORY ORGANS > S01 OPHTHALMOLOGICALS > S01F MYDRIATICS AND CYCLOPLEGICS > S01FB Sympathomimetics excl. antiglaucoma preparations > S01FB03 Ibopamine
Drug groups > Cardiovascular agent > DG01703  Cardiotonic > DG01699  Catecholamine cardiotonic > DG00223  Ibopamine
Drug groups > Neuropsychiatric agent > DG01472  Dopamine agonist > DG00223  Ibopamine
Target-based classification of drugs > G Protein-coupled receptors > Rhodopsin family > Dopamine > DRD1
Target-based classification of drugs > G Protein-coupled receptors > Rhodopsin family > Dopamine > DRD2

Comment:
Dopamine derivative
Treatment of congestive heart failure
ATC code: C01CA16 S01FB03
Chemical structure group: DG00223

Cross-references:
CAS: 75011-65-3
PubChem: 96024749
LigandBox: D08057
NIKKAJI: J350.197C
